Curated lipid reactions of one Mycobacterium tuberculosis H37Rv enzyme (SwissLipids):

- 1,2,3-tri-(9Z-octadecenoyl)-glycerol + H2O => (9Z)-octadecenoate + di-(9Z)-octadecenoylglycerol + H+ [RHEA:38576]
- hexadecanoate ester + H2O => hexadecanoate + H+ + aliphatic alcohol [RHEA:47393]

This is lipY (Triacylglycerol lipase, I6Y2J4), Mycobacterium tuberculosis H37Rv.